Pathway figure: Exosomes in lung cancer metastasis and clinical applications: an updated review
Paper: The role of exosomes in lung cancer metastasis and clinical applications: an updated review. Lei Yin, et al. J Transl Med. 2021;19:312. PMC8287779, F2
Text mining of the figure suggests these Homo sapiens genes: KLF12, MORC2, MMP9, STAT3, JAK2
Text mining of the figure suggests these Mus musculus genes: Klf12, Mmp9, Fgf2, Stat3, Jak2

Caption: Exosomal-induced angiogenesis in lung tumor. Lung tumor-derived exosomes induce fibroblasts to secrete exosomes that express factors such as MMP9, VEGF-A, FGF2, and miR-210 via the JAK2/STAT3 signaling pathway. These exosomes together with tumor-produced vesicles enhance the activation of tumor-promoting cells such as macrophages and neutrophils. Other exosomal cargoes directly trigger angiogenesis by increasing blood vessel proliferation, sprouting, and density, resulting in promoted metastasis
